Reaction: 100 GDP (MNXM1103285) + Mannose inositol phosphorylceramide ceramide 1 24C (yeast specific) (MNXM12208) = 100 GDP-alpha-D-mannose (MNXM1104188) + Inositol phosphorylceramide ceramide 1 24C (yeast specific) (MNXM11884)
Not balanced or not checked.

The same reaction in each source database:
- BiGG: GDP C10H12N5O11P2 + H+ + 0.01 Mannose inositol phosphorylceramide  ceramide 1  24C   yeast specific C5400H10500N100O1600P100 = GDP-D-mannose + 0.01 Inositol phosphorylceramide  ceramide 1  24C   yeast specific C4800H9500N100O1100P100

Names: Mannose inositiol phophorylceramide synthase ceramide 1 24C (yeast specific)

Source identifiers: BiGG MIPCS124_SC
MetaNetX MNXR143231
